MNXR167736: reaction in the MetaNetX namespace

Reaction: 2-(9Z-octadecenoyl)-glycerol (MNXM12267) + (9Z)-octadecenoyl-CoA (MNXM1364155) = 1,2-di-(9Z-octadecenoyl)-glycerol (MNXM5401) + CoA (MNXM727276)
Mass and charge balanced.
Compounds:
- 2-(9Z-octadecenoyl)-glycerol (MNXM12267; chebi:73990), C21H40O4, charge 0, SMILES CCCCCCCC/C=C\CCCCCCCC(=O)OC(CO)CO
- (9Z)-octadecenoyl-CoA (MNXM1364155; chebi:57387), C39H64N7O17P3S, charge -4, SMILES CCCCCCCC/C=C\CCCCCCCC(=O)SCCNC(=O)CCNC(=O)[C@H](O)C(C)(C)COP(=O)([O-])OP(=O)([O-])OC[C@H]1O[C@@H](N2C=NC3=C2N=CN=C3N)[C@H](O)[C@@H]1OP(=O)([O-])[O-]
- 1,2-di-(9Z-octadecenoyl)-glycerol (MNXM5401; chebi:52323), C39H72O5, charge 0, SMILES CCCCCCCC/C=C\CCCCCCCC(=O)OCC(CO)OC(=O)CCCCCCC/C=C\CCCCCCCC
- CoA (MNXM727276; chebi:57287), C21H32N7O16P3S, charge -4, SMILES CC(C)(COP(=O)([O-])OP(=O)([O-])OC[C@H]1O[C@@H](N2C=NC3=C2N=CN=C3N)[C@H](O)[C@@H]1OP(=O)([O-])[O-])[C@@H](O)C(=O)NCCC(=O)NCCS

The same reaction in each source database:
- Rhea 39951: 2-(9Z-octadecenoyl)-glycerol + (9Z)-octadecenoyl-CoA = 1,2-di-(9Z-octadecenoyl)-glycerol + CoA
